Pathway figure: Schematic model illustrating the involvement of MsNAC2a in salt stress tolerance regulation in alfalfa
Paper: Alfalfa Transcription Factor MsNAC2a Orchestrates the Homeostasis of Salt Stress Responses via Reactive Oxygen Species Accumulation and Hydrogen Sulphide Depletion. Songchong Lu, et al. Plant Biotechnol J. 2025 Nov;23(11). PMC12576455, F10

Caption: Schematic model illustrating the involvement of MsNAC2a in salt stress tolerance regulation in alfalfa. Upon experiencing salt stress, MsNAC2a is induced and directly binds to specific cis‐elements in the MsCOX11 promoter, leading to downregulation of MsCOX11 transcription and subsequent ROS accumulation. Moreover, MsNAC2a binds directly to the MsOASA1 and MsLCD1 promoters, leading to upregulation of MsOASA1 and downregulation of MsLCD1, which ultimately results in a reduction of H2S levels. The reduced H2S levels further improve salt stress susceptibility in alfalfa. Notably, MsEREBP1 directly interacts with MsNAC2a and influences its transcriptional activity, suggesting that the MsNAC2a–MsEREBP1 module may act as a central hub for the regulation of stress‐responsive pathways, precisely controlling the expression of downstream genes involved in stress tolerance. Taken together, MsNAC2a is likely involved in regulating the trade‐off between stress resistance and normal growth by controlling the expression of ROS‐scavenging genes and H2S homeostasis‐related genes, leading to ROS accumulation and H2S degradation, ultimately reducing the salt tolerance of alfalfa
